Organism: Homo sapiens
Source: UniProt tissue, tissue

Members (7):
BCORL1, CTAG1B, CTCF, CTCFL, DZIP1, NLRP1, NME8

Category: Primary spermatocytes